Text mining of the figure suggests these Mus musculus genes: ras, Braf, Mtor

Caption: Second generation RAF inhibitors such as vemurafenib and dabrafenib are BRAF-selective and cause paradoxical activation of ERK (panel (a)). The inhibitor-blocked BRAF forms a heterodimer with active CRAF and complexes with activated RAS. MEK inhibitors transiently block ERK activation. Since high ERK activation can be deleterious for cell proliferation, ERK activation stimulates negative feedback mechanisms that dampen upstream signaling through the pathway (panel (b)). Kinome reprogramming results in rewiring of the signaling networks to increase flux through non-RAF-MEK-ERK pathways such as PI3K-AKT-mTOR.
Paper: Targeting RAS-mutant cancers: is ERK the key?. Meagan B. Ryan, et al. Trends Cancer. ;1(3):183-198. PMC4743050, F6
Pathway figure: Targeting RAS-mutant cancers: is ERK the key?
